Neural plate regionalization enabled by bmp7b Drer
Organism: Danio rerio
Type: Gene Ontology causal activity model
Gene products: bmp7b

Activities:
1. activity of bmp7b [mutant phenotype: PMID 40607263]
   is causally upstream of or within neural plate regionalization [mutant phenotype: PMID 40607263]